E3 ubiquitin ligase: Fbxl5 (F-box and leucine-rich repeat protein 5)
Species: Mus musculus
Database: UbiBrowser, known E3 ligase substrates
Description: E3 family: F-box

Substrates (2):
- Dctn1 (dynactin 1): PMID 22199232
- Ireb2 (iron responsive element binding protein 2): PMID 22199232
